Caption: Methoxylated alkaloids and non-methoxylated analogues are produced in a similar manner via parallel routes by the same enzymes. An unknown series of transformations generating the cinchona alkaloid scaffold core is shaded in grey. The dashed double bond at C18−C19 shown in 6,6a–10 and 10a indicates that these compounds also occur in the dihydro form (that is, with a single bond) and are biogenetic precursors to the corresponding alkaloids, for example, 1′–2′. This hypothetical pathway is based on early investigations in plants fed with isotopically labelled precursors. A detailed and updated biosynthetic schematic and a summary of key feeding experiments are given in Supplementary Figs. 1 and 2. The asterisk on SGD indicates that functional characterization of this enzyme is reported here (Supplementary Fig. 3). Red designates previously reported catalytic activity that has been observed in crude samples of Cinchona tissues, but the corresponding protein and gene were not reported40. For a complete list of compound names, structures and numbers mentioned in this work, see Supplementary Information
Paper: Biosynthesis of cinchona alkaloids. Blaise Kimbadi Lombe, et al. Nature. 2026 Mar 18;653(8113). PMC13149305, F1
Pathway figure: Proposed biosynthetic pathways to cinchona alkaloids
